Protein: isp6
Species: Schizosaccharomyces pombe
Database: Gene Ontology annotations (PomBase)
Regulator gene: SPAC4A8.04, vacuolar serine protease Isp6

Targets (4):
- cpy1 (SPAC19G12.10c), vacuolar carboxypeptidase Y: target of peptidase activity, mutant phenotype, PMID 21153812
- pho8 (SPBC14F5.13c), alkaline phosphatase: target of peptidase activity, mutant phenotype, PMID 21153812
- vps10 (SPBC16C6.06), vacuolar protein sorting receptor vps10: target of peptidase activity, mutant phenotype, PMID 31341193
- cps1 (SPAC24C9.08), carboxypeptidase: target of peptidase activity, mutant phenotype, PMID 33788833
